MetaCyc pathway: pyrroloquinoline quinone biosynthesis

9 reactions in ModelSEED biochemistry, ordered through shared intermediates.

1. rxn21461 | RXN-11176.c | PqqA-Proteins <=> 2 H+ + PqqA-Proteins-with-linked-Glu-Tyr
2. rxn21462 | RXN-11177.c | 4 H2O + PqqA-Proteins-with-linked-Glu-Tyr <=> 2-amino-4-[5-(2-amino-2-carboxylatoethyl)-2-hydroxyphenyl]pentanedioate + PqqA-Cleaved-C-terminus + PqqA-Cleaved-N-terminus + TRIPEPTIDES
3. rxn21463 | RXN-11178.c | 2-amino-4-[3-(2-amino-2-carboxylatoethyl)-6-oxocyclohexa-1,4-dien-1-yl]pentanedioate => 2-amino-4-[5-(2-amino-2-carboxylatoethyl)-2-hydroxyphenyl]pentanedioate | dG'0 -1.3 +/- 0.2 kcal/mol (eQuilibrator)
4. rxn21464 | RXN-11179.c | 2-amino-4-[3-(2-amino-2-carboxylatoethyl)-6-oxocyclohexa-1,4-dien-1-yl]pentanedioate => H2O + H+ + 6-(2-amino-2-carboxylatoethyl)-1,2,3,4-tetrahydroquinoline-2,4-dicarboxylate
5. rxn21465 | RXN-11180.c | O2 + 6-(2-amino-2-carboxylatoethyl)-1,2,3,4-tetrahydroquinoline-2,4-dicarboxylate => 3a-(2-amino-2-carboxyethyl)-4,5-dioxo-4,5,6,7,8,9-hexahydroquinoline-7,9-dicarboxylate
6. rxn21466 | RXN-11181.c | 3 O2 + 3a-(2-amino-2-carboxyethyl)-4,5-dioxo-4,5,6,7,8,9-hexahydroquinoline-7,9-dicarboxylate => 2 H2O + 2 H2O2 + 3 H+ + Pyrroloquinoline-quinone
7. rxn46443 | unnamed reaction | S-Adenosyl-L-methionine + PqqA-Proteins <=> L-Methionine + H+ + 5'-Deoxyadenosine + PqqA-Proteins-with-linked-Glu-Tyr | EC 1.21.98.4
8. rxn11680 | 6-(2-Amino-2-carboxyethyl)-7,8-dioxo-7,8-dihydroquinoline-2,4-dicarboxylate:oxygen oxidoreductase (cyclizing) | 3 O2 + 6-(2-Amino-2-carboxyethyl)-7,8-dioxo-1,2,3,4,7,8-hexahydroquinoline- 2,4-dicarboxylate => 2 H2O + 2 H2O2 + H+ + Pyrroloquinoline-quinone | EC 1.3.3.11
9. rxn42117 | unnamed reaction | Acceptor + 3a-(2-amino-2-carboxyethyl)-4,5-dioxo-4,5,6,7,8,9-hexahydroquinoline-7,9-dicarboxylate <=> 6-(2-Amino-2-carboxyethyl)-7,8-dioxo-1,2,3,4,7,8-hexahydroquinoline- 2,4-dicarboxylate + Donor-H2

Classes: Cofactor, Prosthetic Group, Electron Carrier, and Vitamin Biosynthesis